A lipid-related gene of Macaca mulatta (LIPID MAPS Proteome Database).

KEGG pathways: Glycerophospholipid metabolism; Metabolic pathways; Phosphatidylcholine (PC) biosynthesis, PE => PC
GO function: N-methyltransferase activity (IEA)
GO process: phospholipid metabolic process (IEA)
GO component: endoplasmic reticulum membrane (IEA); mitochondrion (IEA)
Domains: Phosphatidyl-N-methylethanolamine/N-methyltransferase; Phospholipid methyltransferase

The entry described above is PEMT, phosphatidylethanolamine N-methyltransferase (Macaca mulatta).